Automatic matches of the figure's words to Homo sapiens gene names (unchecked): SOCS3, JAK2, STAT3

Caption: Diagram illustrating the IL-6 signaling pathway triggered by the binding of IL-6 and its receptor complex resulting in JAK2/STAT3 activation. This leads to promotion of the production of the effectors of phagolysosome maturation-trafficking regulators and lysosomal enzymes, as well as proinflammatory and anti-inflammatory cytokines, in the regulation of SOCS3. This event clears the B. abortus infection in macrophages. Lines with arrows indicate an activating reaction, and dotted lines indicate an uncertain reaction.
Paper: Interleukin 6 Promotes Brucella abortus Clearance by Controlling Bactericidal Activity of Macrophages and CD8+ T Cell Differentiation. Huynh Tan Hop, et al. Infect Immun. 2019 Nov;87(11):e00431-19. PMC6803322, F8
Pathway figure: Diagram illustrating the IL-6 signaling pathway triggered by the binding of IL-6 and its receptor complex resulting in JAK2/STAT3 activation
